Relations of Homo sapiens DAP3 in Comparative Toxicogenomics Database, through Pathway Commons
Pathway Commons computed the links between genes from records about chemicals. Many just mean that two genes share a chemical or a treatment in the cited papers.

DAP3 has its expression controlled by FGF2 [PMID 37664457].
DAP3 is affected by (+)-catechin [PMID 24763279]; 1-chloro-2,4-dinitrobenzene; Bisphenol B [PMID 34186270]; CGP 52608 [PMID 28238834]; Rosiglitazone [PMID 17639046]; aflatoxin B1 [PMID 27153756]; all-trans-retinoic acid [PMID 33167477]; aristolochic acid A [PMID 33212167]; benzo[a]pyrene [PMID 27901495]; bisphenol A [PMID 21786754, 30903817, 37567409]; bisphenol F [PMID 34186270]; bortezomib [PMID 17659339]; cadmium dichloride [PMID 24527689]; cobalt dichloride [PMID 19320972, 19376846]; cyclosporin A [PMID 20106945, 25562108]; disodium selenite [PMID 18175754]; hexachlorocyclohexane [PMID 23777605]; ivermectin [PMID 32959892]; levonorgestrel [PMID 19074003]; ozone [PMID 35430440]; paracetamol [PMID 25704631]; phenytoin [PMID 14741686]; ribonucleotide; temozolomide [PMID 31758290]; testosterone undecanoate [PMID 19074003].
DAP3 is affected by ursodeoxycholic acid [PMID 18422935].
DAP3 is in a complex with RORA.